Caption: Schematic diagram of the molecular mechanisms of Paeonol’s the anti-migration and anti-invasion effects in PDAC. Paeonol could potentially inhibit migration and invasion of Panc-1 and Capan-1 cells by suppressing the activation of TGF-β1/SMAD signaling pathway and suppressing EMT in PDAC.
Paper: Paeonol Inhibits Pancreatic Cancer Cell Migration and Invasion Through the Inhibition of TGF-β1/Smad Signaling and Epithelial-Mesenchymal-Transition. Chien-Shan Cheng, et al. Cancer Manag Res. 2020;12:641-651. PMC6996112, F6
Pathway figure: Molecular mechanisms of Paeonol’s the anti-migration and anti-invasion effects in PDAC
